C25-Allenic-apo-aldehyde (cpd09769) in ModelSEED biochemistry

formula C25H34O3, charge 0, mass 382.0; SMILES C\C(C=O)=C/C=C/C=C(C)/C=C/C=C(\C)C=C=C1C(C)(C)C[C@H](O)C[C@@]1(C)O; InChIKey MFDUGTOOXGORRX-ZROAIIAPSA-N

Synonyms: (2E,4E,6E,8E,10E,12R)-13-[(1R,2R,4S)-2,4-dihydroxy-2,6,6-trimethylcyclohexylidene]-2,7,11-trimethyltrideca-2,4,6,8,10,12-hexaenal; (3S,5R,6R)-3,5-Dihydroxy-6,7-didehydro-5,6-dihydro-12'-apo-beta-caroten-12'-al; (3S,5R,6R)-3,5-dihydroxy-6,7-didehydro-5,6-dihydro-12'-apo-beta-caroten-12'-al

KEGG C14044; MetaCyc CPD1F-4; ChEBI 34596

Formed in:
- O2 + 9'-cis-Neoxanthin => Xanthoxin + C25-Allenic-apo-aldehyde (rxn04761, EC 1.13.11.51)
- O2 + trans-neoxanthin => C25-Allenic-apo-aldehyde + 2-trans,4-trans-xanthoxin (rxn23660, EC 1.13.11.-)
- C25-Allenic-apo-aldehyde [inside] <=> C25-Allenic-apo-aldehyde [outside] (rxn32476)
- O2 + 9'-cis-Neoxanthin <=> C25-Allenic-apo-aldehyde + CPD1F-92 (rxn39102)